Asulam: biotransformation pathway (enviPath, EAWAG-BBD)

Asulam (methyl N-(4-aminophenyl) sulfonylcarbamate) is a colorless crystalline solid used as a herbicide to control grasses and weeds on sugarcane and non croplands. This herbicide is mainly formulated and applied as asulam sodium salt. Asulam is 0.5% soluble in water while its salt is two hundred times more soluble. The half life of asulam in topsoil is up to 6 weeks ([http://www.ncbi.nlm.nih.gov/pubmed/428664|Balba et al., 1979]). According to the Environmental Protection Agency (EPA Asulam Fact Sheet) and some scientific evidence ([http://www.ncbi.nlm.nih.gov/pubmed/1452156|Hu et al., 1992]), asulam is considered a low toxic herbicide. Human exposure to asulam is mainly through diet. The Code of Federal Regulations (40 CFR 180.360) established a tolerance level of 0.1 ppm of asulam in sugarcane, but no additional information is reported for other food products. According to the EPA, asulam and its metabolites cannot exceed 272 ppb in surface water. Aerobic degradation of asulam has been identified in Flavobacterium sp. ([http://www.ncbi.nlm.nih.gov/pubmed/701200|Walker, 1978]), Curtobacterium sp. and Pseudomonas sp. ([http://www.ncbi.nlm.nih.gov/pubmed/428664|Balba et al., 1979]). According to Balba, asulam is first transformed to sulfanilamide and then 4-aminobenzenesulfonate by two hydrolytic reactions. 4-Aminobenzenesulfonate is converted to 4-hydroxybenzenesulfonate and subsequent 1,2,4-benzenetriol by two oxidation reactions catalyzed by a monooxygenase and dioxygenase, respectively. 4-Aminobenzenesulfonate is also be converted to 4-Sulfocatechol via a deaminating dioxygenase. Intradiol cleavage of 4-sulfocatechol, lactonization, and subsequent hydrolysis forms maleylacetate ([http://www.ncbi.nlm.nih.gov/pubmed/9603860|Blumel et al., 1998]).